# Nfkbiz (nuclear factor of kappa light polypeptide gene enhancer in B cells inhibitor, zeta)

Organism: Mus musculus
Source: TRRUST v2
Content: regulatory links found by sentence-based text mining and checked by hand

Repressed targets (1):
- Nfkb1 (nuclear factor of kappa light polypeptide gene enhancer in B cells 1, p105): PMID 12831461, 15618216

Targets, direction not stated (1):
- Nfkbiz (nuclear factor of kappa light polypeptide gene enhancer in B cells inhibitor, zeta): PMID 15527973
